GMP biosynthesis in Neisseria meningitidis serogroup A / serotype 4A (strain DSM 15465 / Z2491)

Class: Purine metabolism

Sub-pathway: GMP from XMP (L-Gln route)
Step 1 of 1: GMP synthase [glutamine-hydrolyzing], gene guaA (NMA0534), UniProt Q9JW60, EC 6.3.5.2
  XMP + L-glutamine + ATP + H2O = GMP + L-glutamate + AMP + diphosphate + 2 H(+) [RHEA:11680]
